Curated chemical-gene interactions, Comparative Toxicogenomics Database
Organism: Homo sapiens

The compound binds to protein:
- ALB (PMID 12044178)

Interactions in context:
- Guanidine inhibits the reaction [the compound binds to ALB protein] (PMID 12044178)
- the compound inhibits the reaction [Warfarin binds to ALB protein] (PMID 12044178)

Compound: prodan (MeSH C038517)
